(Gal)3 (GlcNAc)2 (LFuc)2 (Neu5Ac)2
KEGG glycan G12088

Properties
  Mass: 1785.6
  Composition: (Gal)3 (GlcNAc)2 (LFuc)2 (Neu5Ac)2

Cross-references
  GlyTouCan: G34756KB
  JCGGDB: JCGG-STR015832
